T-lymphoma invasion and metastasis-inducing protein 2 (gene TIAM2, UniProt Q8IVF5, HMDBP08609, locus 6q25.2); also called SIF and TIAM1-like exchange factor, TIAM-2

Organism: Homo sapiens
Location: Cytoplasm; Cell projection; Cell projection; Cell projection; lamellipodium; growth cone; filopodium
General function: Involved in Rho guanyl-nucleotide exchange factor activity
Specific function: Modulates the activity of RHO-like proteins and connects extracellular signals to cytoskeletal activities. Acts as a GDP- dissociation stimulator protein that stimulates the GDP-GTP exchange activity of RHO-like GTPases and activates them. Mediates extracellular laminin signals to activate Rac1, contributing to neurite growth. Involved in lamellipodial formation and advancement of the growth cone of embryonic hippocampal neurons. Promotes migration of neurons in the cerebral cortex. When overexpressed, induces membrane ruffling accompanied by the accumulation of actin filaments along the altered plasma membrane. Activates specifically RAC1, but not CDC42 and RHOA
Domains: PH (PF00169), PDZ (PF00595), RhoGEF (PF00621)

Associated metabolites
Guanosine triphosphate; Guanosine diphosphate; Guanosine monophosphate

Gene Ontology
Component: intracellular; cell part
Function: signal transducer activity; enzyme regulator activity; nucleoside-triphosphatase regulator activity; gtpase regulator activity; guanyl-nucleotide exchange factor activity; small gtpase regulator activity; receptor signaling protein activity; molecular transducer activity; binding; ras guanyl-nucleotide exchange factor activity; protein binding; rho guanyl-nucleotide exchange factor activity
Process: regulation of signal transduction; regulation of cell communication; regulation of small gtpase mediated signal transduction; regulation of ras protein signal transduction; regulation of rho protein signal transduction; signaling pathway; signaling; intracellular signaling pathway; signal transduction; regulation of cellular process; regulation of biological process; biological regulation

References
PMID 14574404, PMID 14702039, PMID 15489334, PMID 17974005, PMID 10512681